Text mining of the figure suggests these Homo sapiens genes: RAD51, EME1, SLX4

Caption: HJ-mediated repairs and the corresponding models. In HR and ALT pathway, the repair factor Rad51 binds one damage strand to initiate template search and strand invasion, resulting in the formation of single and double HJs, and these intermediates can be dissolved or resolved via different nucleases. In course of replication fork restoration, replication fork can undergo regression to form a single HJ when damage occurs, the end chain of single HJ invades into template to create a new HJ and then be removed by HJ nucleases. Besides, the regression may be reversed by BLM helicase, and the impaired fork may be cleaved to generate a single DSB for further recombinational repair. Again, the damage may be bypassed due to the discontinuous synthesis of DNA and eventually become a single-strand gap, which can be repaired by bypass synthesis or recombinational gap-repair.
Paper: DNA Holliday Junction: History, Regulation and Bioactivity. Qinqin Song, et al. Int J Mol Sci. 2022 Sep;23(17):9730. PMC9456528, F2
Pathway figure: DNA Holliday Junction: History, Regulation and Bioactivity
